Equation: dTDP-4-dehydro-6-deoxy-alpha-D-glucose = dTDP-4-dehydro-6-deoxy-alpha-D-allose
Left side:
- dTDP-4-dehydro-6-deoxy-alpha-D-glucose [dTDP-4-dehydro-6-deoxy-α-D-glucose(2−)]: CHEBI:57649; formula C16H22N2O15P2, charge -2; SMILES Cc1cn([C@H]2C[C@H](O)[C@@H](COP(=O)([O-])OP(=O)([O-])O[C@H]3O[C@H](C)C(=O)[C@H](O)[C@H]3O)O2)c(=O)[nH]c1=O
Right side:
- dTDP-4-dehydro-6-deoxy-alpha-D-allose [dTDP-4-dehydro-6-deoxy-α-D-gulose(2−)]: CHEBI:76253; formula C16H22N2O15P2, charge -2; SMILES Cc1cn([C@H]2C[C@H](O)[C@@H](COP(=O)([O-])OP(=O)([O-])O[C@H]3O[C@H](C)C(=O)[C@@H](O)[C@H]3O)O2)c(=O)[nH]c1=O
Reaction SMILES (left to right): CC1=CN([C@H]2C[C@H](O)[C@@H](COP(=O)([O-])OP(=O)([O-])O[C@H]3O[C@H](C)C(=O)[C@H](O)[C@H]3O)O2)C(=O)NC1=O>>CC1=CN([C@H]2C[C@H](O)[C@@H](COP(=O)([O-])OP(=O)([O-])O[C@H]3O[C@H](C)C(=O)[C@@H](O)[C@H]3O)O2)C(=O)NC1=O
Status: approved, chemically balanced.

Enzymes curated in Swiss-Prot (2 proteins, 2 organisms):
- Streptomyces bikiniensis: chmJ (Q5SFD1; experimental; PMID:23116432)
- Streptomyces sp: gerF (Q331R1; experimental; PMID:17053005)

Literature: PMID:17053005, PMID:15049360, PMID:23116432

Enzyme classification: EC 5.1.3.27, dTDP-4-dehydro-6-deoxy-D-glucose 3-epimerase
Cross-references: MetaCyc RXN-14707; KEGG R06437
Rhea entry RHEA:36971.
